Reaction: adenosine 3',5'-bisphosphate + KERATAN-6-SULFATE = 3'-phosphoadenylyl sulfate + KERATAN
Not balanced or not checked.
Compounds:
- adenosine 3',5'-bisphosphate (MNXM1103458; chebi:58343), C10H11N5O10P2, charge -4, SMILES NC1=NC=NC2=C1N=CN2[C@@H]1O[C@H](COP(=O)([O-])[O-])[C@@H](OP(=O)([O-])[O-])[C@H]1O
- KERATAN-6-SULFATE (MNXM738577; seedM:cpd27330), C28H42N2O33S4*2, charge -4, SMILES [*]O[C@@H]1O[C@H](COS(=O)(=O)[O-])[C@@H](O[C@@H]2O[C@H](COS(=O)(=O)[O-])[C@H](O)[C@H](O[C@@H]3O[C@H](COS(=O)(=O)[O-])[C@@H](O[C@@H]4O[C@H](COS(=O)(=O)[O-])[C@H](O)[C@H](O[*])[C@H]4O)[C@H](O)[C@H]3NC(C)=O)[C@H]2O)[C@H](O)[C@H]1NC(C)=O
- 3'-phosphoadenylyl sulfate (MNXM1104555; chebi:58339), C10H11N5O13P2S, charge -4, SMILES NC1=NC=NC2=C1N=CN2[C@@H]1O[C@H](COP(=O)([O-])OS(=O)(=O)[O-])[C@@H](OP(=O)([O-])[O-])[C@H]1O
- KERATAN (MNXM527657; seedM:cpd27329), C28H46N2O21*2, charge 0, SMILES [*]O[C@@H]1O[C@H](CO)[C@@H](O[C@@H]2O[C@H](CO)[C@H](O)[C@H](O[C@@H]3O[C@H](CO)[C@@H](O[C@@H]4O[C@H](CO)[C@H](O)[C@H](O[*])[C@H]4O)[C@H](O)[C@H]3NC(C)=O)[C@H]2O)[C@H](O)[C@H]1NC(C)=O

The same reaction in each source database:
- ModelSEED: 3-phosphoadenylylsulfate + KERATAN = Adenosine 3-5-bisphosphate + KERATAN-6-SULFATE

Names: 3'-phosphoadenylyl keratan sulfotransferase; 3'-phosphoadenylyl-sulfate:keratan 6'-sulfotransferase; 3'-phosphoadenylylsulfate:keratan sulfotransferase; KERATAN-SULFOTRANSFERASE-RXN.c; keratan sulfate sulfotransferase; keratan sulfotransferase
EC numbers: 2.8.2.21 (keratan sulfotransferase)
Source identifiers: ModelSEED rxn19960
MetaNetX MNXR175529
